Popdc1 (MGI:MGI:1346013)
GO-CAM causal activity model. Organism: Mus musculus.

Annotated activities:
- Popdc1 has cAMP binding [direct assay: PMID 22354168]
- Popdc1 acts causally upstream of or within regulation of heart rate [mutant phenotype: PMID 22354168]
- Popdc1 acts causally upstream of or within regulation of membrane potential [genetic interaction: PMID 22354168]
- Popdc1 acts causally upstream of or within hematopoietic progenitor cell differentiation [genetic interaction: PMID 24029230]
- Popdc1 acts causally upstream of or within sinoatrial node cell development [mutant phenotype: PMID 22354168]
- Popdc1 has protein binding; input Kcnk2 [physical interaction: PMID 22354168]
Other statements:
- Popdc1 (located in membrane) [direct assay: PMID 10882522]
- Popdc1 (located in plasma membrane) [direct assay: PMID 22354168]